Relations of Homo sapiens TBC1D4 in Comparative Toxicogenomics Database, through Pathway Commons
Gene-to-gene relations here were derived automatically, often by joining two papers through a shared chemical. They need not mean that one gene acts on the other.

TBC1D4 has its expression controlled by NOG [PMID 27188386]; PPARG [PMID 16197558].
TBC1D4 has its state changed by GH1 [PMID 21559284]; OGA.
TBC1D4 is affected by (-)-demecolcine [PMID 23649840]; 1-chloro-2,4-dinitrobenzene; 17beta-hydroxy-5alpha-androstan-3-one [PMID 29581250]; 5-azacytidine [PMID 19194470]; Aflatoxin B2 alpha [PMID 30157460]; Copper [PMID 20971185]; FR900359 [PMID 37730182]; Glucose [PMID 21559284]; N(alpha)-methyl-L-tryptophan [PMID 31054353]; S-(1,2-dichlorovinyl)-L-cysteine [PMID 35811015]; Vincristine [PMID 23649840]; aflatoxin B1 [PMID 30157460]; all-trans-retinoic acid [PMID 23724009, 33167477]; aristolochic acid A [PMID 33212167]; benzo[a]pyrene [PMID 30157460]; benzo[a]pyrene diol epoxide I [PMID 19150397]; bisphenol A [PMID 31601247]; caffeine [PMID 35688186]; ciglitazone [PMID 16197558]; cisplatin [PMID 27392435]; cobalt dichloride [PMID 19320972]; copper(II) sulfate [PMID 19549813]; coumarin [PMID 35688186]; cyclosporin A [PMID 25562108]; cytarabine [PMID 21198554].
TBC1D4 is affected by dorsomorphin [PMID 27188386]; enzyme inhibitor [PMID 23301498]; formaldehyde [PMID 23649840]; hexadecanoic acid [PMID 28073184]; hydrogen peroxide [PMID 20044591]; lipopolysaccharide [PMID 35811015]; sunitinib [PMID 31533062]; temozolomide [PMID 31758290]; trichostatin A [PMID 24935251]; valproic acid [PMID 23179753, 24383497, 24935251, 25979313, 26272509, 27188386 and 1 more]; zoledronic acid [PMID 24714768].